qki2 (ZFIN:ZDB-GENE-040426-1462)
Organism: Danio rerio
Type: Gene Ontology causal activity model

Annotated activities:
- qki2 acts causally upstream of or within skeletal myofibril assembly [genetic interaction: PMID 28867488]